# tRNA (guanine6-N2)-methyltransferase
EC 2.1.1.256
Class: Transferases > Transferring one-carbon groups > Methyltransferases
Systematic name: S-adenosyl-L-methionine:tRNA (guanine6-N2)-methyltransferase
Also called: methyltransferase Trm14; m2G6 methyltransferase

Reaction
  S-adenosyl-L-methionine + guanine6 in tRNA = S-adenosyl-L-homocysteine + N2-methylguanine6 in tRNA

Substrates
  S-adenosyl-L-methionine; guanine6 in tRNA

Products
  S-adenosyl-L-homocysteine; N2-methylguanine6 in tRNA

Comment
  The enzyme specifically methylates guanine6 at N2 in tRNA.

Orthologs
  tRNA (guanine(6/7)-N(2))-methyltransferase (THUMPD3, K28362): human THUMPD3
  tRNA (guanine6-N2)-methyltransferase (trm14, K16318)

History
  EC 2.1.1.256 created 2012

References
  Menezes S et al. Formation of m2G6 in Methanocaldococcus jannaschii tRNA catalyzed by the novel methyltransferase Trm14. Nucleic Acids Res 39:7641-55 (2011) PMID:21693558
